Organism: Homo sapiens

Regulation collected from pathway and interaction resources:
1. Signalling regulators without a cited paper, each acts on [this complex]: IFNA10, IFNA14, IFNA16, IFNA17, IFNA2, IFNA21, IFNA4, IFNA5, IFNA6, IFNA7, IFNA8, IFNB1, IFNE, IFNK, IFNW1 [CellPhoneDB]

Intercellular roles and location: receptor, transmembrane

Target: IFNA2+IFNAR1+IFNAR2
Identifier: complex of P01563_P17181_P48551